ATP5F1A
Organism: Homo sapiens
Identifier: P25705
Protein name: ATP synthase F(1) complex subunit alpha, mitochondrial

Regulation collected from pathway and interaction resources:
- ATPAF2 (ATP synthase mitochondrial F1 complex assembly factor 2) acts on ATP5F1A [ACSN, HINT, HPRD, Lit-BM-17, SPIKE; PMID 11410595, 14701807, 14757859, 18953340, 27499296, 17145710]
- MAP3K14 (Mitogen-activated protein kinase kinase kinase 14) acts on ATP5F1A [PhosphoPoint, SPIKE; PMID 14743216, 17145710]
- MAP3K3 (Mitogen-activated protein kinase kinase kinase 3) acts on ATP5F1A [PhosphoPoint, SPIKE; PMID 14743216, 17145710]
- TBK1 (Serine/threonine-protein kinase TBK1) acts on ATP5F1A [PhosphoPoint, SPIKE; PMID 14743216, 17145710]
- USF2 (Upstream stimulatory factor 2) induces transcription of ATP5F1A [GEREDB, RegNetwork, TRED, TRRUST, DoRothEA confidence A; PMID 10434034, 9099698]
- E2F4 (Transcription factor E2F4) regulates transcription of ATP5F1A [HTRIdb; PMID 17531812]
- Binding partners, no direction known: ATP5F1B [HINT, InnateDB, IntAct; PMID 27499296, 33961781, 37244256, 25416956, 30021884]; ATP5F1C [HINT, HPRD; PMID 27499296, 33961781, 37244256, 8065448]; ATP5PB [HINT, IntAct; PMID 27499296, 33961781, 37244256, 30021884]; ATP5PF [HINT, IntAct; PMID 27499296, 33961781, 37244256, 30021884]; YWHAB [DOMINO, HPRD, SPIKE; PMID 15324660]; YWHAG [DOMINO, HPRD, SPIKE; PMID 15324660]; YWHAZ [DOMINO, HINT, HPRD, IntAct, SPIKE; PMID 15324660, 15161933]

Intercellular roles and location: extracellular, intracellular, plasma membrane, receptor